Organism: Saccharomyces cerevisiae S288C
Source: CYC2008 curated catalogue

Subunits:
DYN1
DYN2
DYN3
PAC11

Method: Affinity Capture-Western
References: PMID 15642746

Complex: cytoplasmic dynein complex